Pathway figure: GnRHR (A) and Kiss-R (B) signaling
Paper: Functional Significance of GnRH and Kisspeptin, and Their Cognate Receptors in Teleost Reproduction. Renjitha Gopurappilly, et al. Front Endocrinol (Lausanne). 2013;4:24. PMC3591744, F2

Caption: Schematic representation of GnRHR (A) and Kiss-R (B) signaling. (A) GnRH binds to the Gq/11-coupled membrane receptors. Activation of Gq/11 proteins stimulates phospholipase C (PLC) activity to generate inositol triphosphate (IP3) and diacylglycerol (DAG). Increases of these signal messengers lead to the activation of protein kinase C (PKC) and an increase in intracellular Ca2+ concentration from the endoplasmic reticulum (ER). The PKC and Ca2+ pathways are involved in the GnRH regulation of GTH subunit gene expression, while GTH secretion is mainly mediated by the GnRH-induced increase in intracellular calcium through the calmodulin (CaM). It has also been proposed that GnRH caused GTP loading on Gs and increased intracellular cAMP via activation of adenylyl cyclase (AC), which elevates GnRH release via the cAMP-dependent protein kinase (PKA) (Liu et al., ). (B) Binding of kisspeptin to teleosts Kiss-R2 activates the Gq/11 and PLC to generate IP3 and DAG. IP3 causes intracellular Ca2+ release from the ER, which activates PKC and mitogen-activated protein kinase (MAPK) cascade. However, teleosts Kiss-R could be activated by the cAMP/PKA pathway probably through Gs. All the figures were adopted from Ando et al. (), Krsmanovic et al. (), Oakley et al. (), d’Anglemont de Tassigny and Colledge (), Rønnekleiv et al. ().
